Organism: Canis lupus familiaris
Source: CORUM 5.0

Subunits:
CDH1
CTNNA1
CTNNB1
SDCBP

Complex: CTNNB1-CTNNA1-CDH1- SDCBP complex